MNXR118937: acetyl-CoA C-acyltransferase

Reaction: acetyl-CoA (MNXM1104266) + (3Z,5E)-dodecadienoyl-CoA (MNXM36088) = 5-cis, 7-trans-3-oxo-tetradecadienoyl-CoA (MNXM147848) + CoA (MNXM727276)
Mass and charge balanced.
Compounds:
- acetyl-CoA (MNXM1104266; chebi:57288), C23H34N7O17P3S, charge -4, SMILES CC(=O)SCCNC(=O)CCNC(=O)[C@H](O)C(C)(C)COP(=O)([O-])OP(=O)([O-])OC[C@H]1O[C@@H](N2C=NC3=C2N=CN=C3N)[C@H](O)[C@@H]1OP(=O)([O-])[O-]
- (3Z,5E)-dodecadienoyl-CoA (MNXM36088; chebi:156333), C33H50N7O17P3S, charge -4, SMILES CCCCCC/C=C/C=C\CC(=O)SCCNC(=O)CCNC(=O)[C@H](O)C(C)(C)COP(=O)([O-])OP(=O)([O-])OC[C@H]1O[C@@H](N2C=NC3=C2N=CN=C3N)[C@H](O)[C@@H]1OP(=O)([O-])[O-]
- 5-cis, 7-trans-3-oxo-tetradecadienoyl-CoA (MNXM147848; metacycM:CPD-15687), C35H52N7O18P3S, charge -4, SMILES CCCCCC/C=C/C=C\CC(=O)CC(=O)SCCNC(=O)CCNC(=O)[C@H](O)C(C)(C)COP(=O)([O-])OP(=O)([O-])OC[C@H]1O[C@@H](N2C=NC3=C2N=CN=C3N)[C@H](O)[C@@H]1OP(=O)([O-])[O-]
- CoA (MNXM727276; chebi:57287), C21H32N7O16P3S, charge -4, SMILES CC(C)(COP(=O)([O-])OP(=O)([O-])OC[C@H]1O[C@@H](N2C=NC3=C2N=CN=C3N)[C@H](O)[C@@H]1OP(=O)([O-])[O-])[C@@H](O)C(=O)NCCC(=O)NCCS
EC numbers: 2.3.1.16 (acetyl-CoA C-acyltransferase)

The same reaction in each source database:
- MetaCyc RXN-14799: (3Z,5E)-dodec-3,5-dienoyl-CoA + acetyl-CoA <= 5-cis, 7-trans-3-oxo-tetradecadienoyl-CoA + coenzyme A
- ModelSEED rxn44515: Acetyl-CoA + (3Z,5E)-dodeca-3,5-dienoyl-CoA = CoA + 5-cis, 7-trans-3-oxo-tetradecadienoyl-CoA
